Reaction: beta-alanine (MNXM144) + ATP (MNXM3) + L-ornithine (MNXM741175) = H(+) (MNXM1) + ADP (MNXM40333) + beta-alanyl-L-ornithine (MNXM747000) + phosphate (MNXM9)
Mass and charge balanced.
Compounds:
- beta-alanine (MNXM144; chebi:57966), C3H7NO2, charge 0, SMILES [NH3+]CCC(=O)[O-]
- ATP (MNXM3; chebi:30616), C10H12N5O13P3, charge -4, SMILES NC1=NC=NC2=C1N=CN2[C@@H]1O[C@H](COP(=O)([O-])OP(=O)([O-])OP(=O)([O-])[O-])[C@@H](O)[C@H]1O
- L-ornithine (MNXM741175; chebi:46911), C5H13N2O2, charge 1, SMILES [NH3+]CCC[C@H]([NH3+])C(=O)[O-]
- H(+) (MNXM1; mnx:PROTON), H, charge 1, SMILES [H+]
- ADP (MNXM40333; chebi:456216), C10H12N5O10P2, charge -3, SMILES NC1=NC=NC2=C1N=CN2[C@@H]1O[C@H](COP(=O)([O-])OP(=O)([O-])[O-])[C@@H](O)[C@H]1O
- beta-alanyl-L-ornithine (MNXM747000; chebi:143162), C8H18N3O3, charge 1, SMILES [NH3+]CCC[C@H](NC(=O)CC[NH3+])C(=O)[O-]
- phosphate (MNXM9; chebi:43474), HO4P, charge -2, SMILES [H]OP(=O)([O-])[O-]

The same reaction in each source database:
- Rhea: beta-alanine + L-ornithine + ATP = beta-alanyl-L-ornithine + ADP + phosphate + H(+)

Names: carnosine synthase
EC numbers: 6.3.2.11 (carnosine synthase)
Source identifiers: Rhea 59588
MetaNetX MNXR171337
